DBF4B (DBF4 homolog B (S. cerevisiae))
Signalling relations curated in SPIKE. Organism: Homo sapiens.

Upstream: E2F4 activates (+) DBF4B by transcription regulation. CDTYPE:UNKNOWN_TRANSITION
CELLDESIGNER_TYPE: TRANSCRIPTIONGenerated from Curie catalysis cre1114 and reaction (re1114) [Calzone 2008, PMID 18319725]
Interacts with: KRTAP4-12 (Y2H) [PMID 16189514, 17145710]